Heparan Sulfate Proteoglycans
Macaca mulatta, Comparative Toxicogenomics Database, MeSH D019812

Effects on cell and tissue processes:
- Heparan Sulfate Proteoglycans results in increased viral entry into host cell, in Kidney, Epithelial Cells (PMID 25187545)
